Pathway figure: T cell metabolism by SOCE and Ca2+ signaling
Paper: CALCIUM REGULATION OF T CELL METABOLISM. Yinhu Wang, et al. Curr Opin Physiol. ;17:207-223. PMC7584116, F2
Automatic matches of the figure's words to Homo sapiens gene names (unchecked): PANX1, CAMKK2, CD4, CAMK4, IRF4, MYC, ORAI1, PGC, PPARA, HIF1A, SLC2A3, SLC2A1, HK2, ALDOA, ACADVL, STIM1, STIM2, MROS
Automatic matches of the figure's words to Mus musculus gene names (unchecked): Panx1, Camkk2, Cd4, Camk4, Irf4, Myc, Orai1, Pgc, Ppara, Hif1a, Slc2a3, Slc2a1, Hk2, Aldoa, Acadvl, Stim1, Stim2

Caption: The two main Ca2+ channels regulating T cell metabolism are the store-operated CRAC channel and the purinergic P2RX7 channel. (1) CRAC channels formed by ORAI family proteins in the plasma membrane mediate store-operated Ca2+ entry (SOCE) in response to TCR stimulation. TCR signaling results in production of IP3, release of Ca2+ from the ER through IP3 receptor channels (not shown) and activation of STIM1 and STIM2 proteins in the ER membrane, which subsequently bind to and open ORAI channels. SOCE activates many Ca2+ dependent enzymes including calcineurin, CaMK and adenylyl cyclases as well as transcription factors such as NFAT and CREB. SOCE has emerged as an important regulator of several metabolic pathways: (a) Activation of calcineurin and NFAT downstream of TCR-induced SOCE regulates, both directy and indirectly through NFAT regulated transcription factors such as IRF4 and HIF-1α, the expression of glucose transporters and glycolytic enzymes, which allows CD4+ and CD8+ T cells to grow, enter the cell cycle and proliferate. (b) SOCE activates the PI3-AKT-mTORC1 pathway at the posttranslational level further promoting glycolytic metabolism. (c) SOCE enhances the expression of nuclear encoded mitochondrial genes that are components of the ETC, resulting in increased OXPHOS and ATP production. Impaired expression of ETC genes and redox regulation in SOCE-deficient T cells results in high mROS levels and the death of pTh17 cells. (d) In non-immune cells, SOCE regulates the expression of two transcriptional regulators of lipid metabolism, PPARα and PGC1α, and the activation of the transcription factor CREB via the production of cAMP, which control several aspects of lipid metabolism such as expression of neutral lipases and lipolysis, fatty acid oxidation and lipophagy (not shown). Note that activation of ORAI1 is inhibited by FFAs. (2) Activation of the P2RX7 channel by extracellular ATP regulates activation of AMPK and OXPHOS in memory CD8+ T cells, presumably by mediating Ca2+ influx. “?” indicates pathways whose role in lymphocyte metabolism remain to be elucidated. For additional details see the main text. Abbreviations: I-IV, ETC complexes I-IV; V, ETC complex V (ATP synthase); AKT, AKT serine/threonine kinase; ATP, adenosine triphosphate; CaMK, Ca2+/calmodulin-dependent protein kinase; cAMP, cyclic adenosine monophosphate; CPT1, carnitine palmitoyltransferase I; CRAC, Ca2+ release-activated Ca2+ channel; CREB, cAMP response element-binding protein; ER, endoplasmic reticulum; ETC, electron transport chain; FAO, fatty acid oxidation; FFA, free fatty acids; GLUT, glucose transporter; HIF1α, hypoxia-inducible factor 1α; HK2, hexokinase 2; HSL, hormone-sensitive lipase; IP3, inositol 1,4,5-trisphosphate; IRF4, interferon regulatory factor 4; MCU, mitochondrial Ca2+ uniporter; mTORC1, mammalian target of rapamycin complex 1; NFAT, nuclear factor of activated T cells; OXPHOS, oxidative phosphorylation; PEP, phosphoenolpyruvate; PGC1α, peroxisome proliferator-activated receptor γ coactivator 1α; PI3K, phosphoinositide 3-kinase; PKA, protein kinase A; PPARα, peroxisome proliferator-activated receptor; pTh17, pathogenic Th17 cells; SOCE, store-operated calcium entry; STIM, stromal interaction molecule 1; TCA, tricarboxylic acid; TCR, T cell receptor; Th17, T helper 17 cells.
